Data on one enzyme class from the literature (BRENDA)

Lee, J.K.; Koo, B.S.; Kim, S.Y. Cloning and characterization of the xyl1 gene, encoding an NADH-preferring xylose reductase from Candida parapsilosis, and its functional expression in Candida tropicalis (2003), Appl. Environ. Microbiol., 69, 6179-6188.
Organisms: Candida parapsilosis, Candida parapsilosis KFCC-10875
Substrates and products: D-arabinose + NADPH + H+ -> D-arabinitol + NADP+ [Candida parapsilosis, Candida parapsilosis KFCC-10875]; D-erythrose + NADPH + H+ -> D-erythritol + NADP+ [Candida parapsilosis, Candida parapsilosis KFCC-10875]; D-ribose + NADPH + H+ -> ? [Candida parapsilosis, Candida parapsilosis KFCC-10875]; D-xylose + NADH + H+ <=> xylitol + NAD+ (the enzyme specifically transfers the 4-pro-R hydrogen from the C-4 of the nicotinamide ring to the re face of the carbonyl carbon of the substrate) [Candida parapsilosis, Candida parapsilosis KFCC-10875]; D-xylose + NADPH + H+ -> xylitol + NADP+ [Candida parapsilosis, Candida parapsilosis KFCC-10875]
Cofactors: NADH (strongly prefers NADH to NADPH) [Candida parapsilosis]; NADPH (strongly prefers NADH to NADPH) [Candida parapsilosis]
Metals and ions: CaCl2 (1 mM, stimulates) [Candida parapsilosis]; CoCl2 (1 mM, stimulates) [Candida parapsilosis]; FeCl2 (1 mM, stimulates) [Candida parapsilosis]; MgCl2 (1 mM, stimulates) [Candida parapsilosis]; MnCl2 (1 mM, stimulates) [Candida parapsilosis]; neither inhibited nor activated by EDTA at concentrations ranging from 1 to 10 mM [Candida parapsilosis]; NiCl2 (1 mM, stimulates) [Candida parapsilosis]; ZnCl2 (1 mM, stimulates) [Candida parapsilosis]
Activators (+): 2-mercaptoethanol (1 mM, increases activity by 13%) [Candida parapsilosis]; cysteine (1 mM, increases activity by 29%) [Candida parapsilosis]; dithiothreitol (1 mM, increases activity by 43%) [Candida parapsilosis]; glutathione (1 mM, increases activity by 21%) [Candida parapsilosis]; neither inhibited nor activated by EDTA at concentrations ranging from 1 to 10 mM [Candida parapsilosis]
Inhibitors (-): Cu2+ (activity is completely restored by addition of EDTA) [Candida parapsilosis]; NAD+ (competitive with NADH, non-competitive with D-xylose) [Candida parapsilosis]; xylitol (non-competitive against NADH and D-xylose) [Candida parapsilosis]
Ki: 0.034 mM for Cu2+ (pH 6.0) [Candida parapsilosis]; 0.18 mM for NAD+ (pH 6.0, competitive with NADH) [Candida parapsilosis]; 0.325 mM for NAD+ (pH 6.0, non-competitive with D-xylose) [Candida parapsilosis]
KM: 0.0033 mM for NADH (pH 6.0) [Candida parapsilosis]; 0.0365 mM for NADPH (pH 6.0) [Candida parapsilosis]; 31.5 mM for D-xylose (pH 6.0, coenzyme: NADH) [Candida parapsilosis]; 151.7 mM for D-erythrose (pH 6.0) [Candida parapsilosis]; 244.3 mM for D-xylose (pH 6.0, coenzyme: NADPH) [Candida parapsilosis]; 285.4 mM for D-arabinose (pH 6.0) [Candida parapsilosis]; 302 mM for D-ribose (pH 6.0) [Candida parapsilosis]; 326.3 mM for xylitol (pH 6.0) [Candida parapsilosis]
kcat/KM: 0.019 mM-1 s-1 for D-xylose (pH 6.0, coenzyme: NADPH) [Candida parapsilosis]; 0.028 mM-1 s-1 for D-arabinose (pH 6.0) [Candida parapsilosis]; 0.031 mM-1 s-1 for xylitol (pH 6.0) [Candida parapsilosis]; 0.043 mM-1 s-1 for D-ribose (pH 6.0) [Candida parapsilosis]; 0.089 mM-1 s-1 for D-erythrose (pH 6.0) [Candida parapsilosis]; 1.5 mM-1 s-1 for D-xylose (pH 6.0, coenzyme: NADH) [Candida parapsilosis]; 127 mM-1 s-1 for NADPH (pH 6.0) [Candida parapsilosis]; 13900 mM-1 s-1 for NADH (pH 6.0) [Candida parapsilosis]
Specific activity: 41.7 µmol/min/mg [Candida parapsilosis]
Subunits: dimer (2 * 36400, SDS-PAGE) [Candida parapsilosis]; dimer (2 * 36629, calculated from sequence) [Candida parapsilosis]
Molecular weight: 36400 Da (2 * 36400, SDS-PAGE) [Candida parapsilosis]; 36629 Da (2 * 36629, calculated from sequence) [Candida parapsilosis]; 69000 Da (gel filtration) [Candida parapsilosis]
pH optimum: 6 (reduction of D-xylose) [Candida parapsilosis]
pH range: 5-7 (pH 5.0: 81% of maximal activity, pH 7.0: about 65% of maximal activity) [Candida parapsilosis]
Temperature optimum: 37 °C (assay at) [Candida parapsilosis]
pI: 5.19 (calculated from sequence) [Candida parapsilosis]
Thermal stability: 4 °C (60 days, 50% loss of activity) [Candida parapsilosis]; 20 °C (8 days, 50% loss of activity) [Candida parapsilosis]; 30 °C (3 days, 50% loss of activity) [Candida parapsilosis]; 45 °C (4.5 h, 50% loss of activity) [Candida parapsilosis]; 50 °C (2 min, 50% loss of activity) [Candida parapsilosis]
Cloning: expression in Candida tropicalis increases production of ethanol and glycerol [Candida parapsilosis]

Nidetzky, B.; Klimacek, M.; Mayr, P. Transient-state and steady-state kinetic studies of the mechanism of NADH-dependent aldehyde reduction catalyzed by xylose reductase from the yeast Candida tenuis (2001), Biochemistry, 40, 10371-10381.
Organisms: Yamadazyma tenuis
Reaction and mechanism: xylitol + NAD+ = D-xylose + NADH + H+ chemical mechanism of carbonyl reduction by xylose reductase in which transfer of hydride ion is a partially rate-limiting step and precedes the proton-transfer step
Substrates and products: D-xylose + NADH + H+ aldehyde reduction is favoured; products: xylitol + NAD+
Cofactors: NADH transient-state and steady-state kinetic studies of the mechanism of NADH-dependent aldehyde reduction
Inhibitors (-): NAD+; NADH
Temperature optimum: 25 assay at
KM (mM): 0.015 NADH pH 7.0, 25°C; 0.027 NAD+ pH 7.0, 25°C; 78 D-xylose pH 7.0, 25°C; 209 xylitol pH 7.0, 25°C
kcat (1/s): 0.92 NAD+ pH 7.0, 25°C; 0.92 xylitol pH 7.0, 25°C; 14.2 NADH pH 7.0, 25°C; 14.2 D-xylose pH 7.0, 25°C
pH Optimum: 7 assay at
Ki (mM): 0.016 NADH pH 7.0, 25°C; 0.195 NAD+ pH 7.0, 25°C
kcat/KM (1/mM/s): 0.0044 xylitol pH 7.0, 25°C; 0.18 D-xylose pH 7.0, 25°C; 34.1 NAD+ pH 7.0, 25°C; 946.7 NADH pH 7.0, 25°C

Petschacher, B.; Nidetzky, B. Altering the coenzyme preference of xylose reductase to favor utilization of NADH enhances ethanol yield from xylose in a metabolically engineered strain of Saccharomyces cerevisiae (2008), Microb. Cell Fact., 7, 9.
Organisms: Yamadazyma tenuis
Natural substrates and products: D-xylose + NAD(P)H + H+ -> xylitol + NAD(P)+
Cofactors: NAD(P)H
Variants: K274R/N276D (structure-guided site-directed mutagenesis, change of the coenzyme preference of the xyluose reductase about 170fold from NADPH in the wild-type to NADH, which, in spite of the structural modifications introduced, has retained the original catalytic efficiency for reduction of xylose by NADH)
Cloning: overexpression of wild-type enzyme and mutant enzyme, with modified cofactor specificity, in Saccharomyces cerevisiae strain CEN.PK 113-7D under control of the constitutive TDH3 promoter, coexpression with xylitol dehydrogenase from Galactocandida mastotermitis, The strain harboring the xylose reductase double mutant shows 42% enhanced ethanol yield compared to the reference strain harboring wild-type xylose reductase during anaerobic bioreactor conversions of xylose. Likewise, the yields of xylitol and glycerol are decreased by 52% and 57% respectively in the xylose reductase mutant strain

Pival, S.L.; Klimacek, M.; Nidetzky, B. The catalytic mechanism of NADH-dependent reduction of 9,10-phenanthrenequinone by Candida tenuis xylose reductase reveals plasticity in an aldo-keto reductase active site (2009), Biochem. J., 421, 43-49.
Organisms: Yamadazyma tenuis
Reaction and mechanism: xylitol + NAD(P)+ = D-xylose + NAD(P)H + H+ (enzymic mechanism in which a catalytic proton bridge from the protonated side chain of Lys80 to the carbonyl group adjacent to the hydride acceptor carbonyl facilitates the chemical reaction step. His113 contributes to positioning of the 9,10-phenanthrenequinone substrate for catalysis. Tyr51 controls release of the hydroquinone product. The proposed chemistry involves delivery of both hydrogens required for reduction of the alpha-dicarbonyl substrate to the carbonyl group undergoing stereoselective transformation. Hydride transfer from NADH probably precedes the transfer of a proton from Tyr51)
Substrates and products: 9,10-phenanthrenequinone + NADPH + H+ -> ? + NADP+; D-xylose + NADPH + H+ -> xylitol + NADP+
kcat: 0.002 s-1 for D-xylose (mutant K80A, pH 7.0, 25°C); 0.02 s-1 for D-xylose (mutant H113A, pH 7.0, 25°C); 0.027 s-1 for 9,10-phenanthrenequinone (mutant K80A, pH 7.0, 25°C); 0.043 s-1 for 9,10-phenanthrenequinone (mutant H113A, pH 7.0, 25°C); 0.2 s-1 for 9,10-phenanthrenequinone (mutant Y51A, pH 7.0, 25°C); 10 s-1 for D-xylose (wild-type, pH 7.0, 25°C); 12 s-1 for 9,10-phenanthrenequinone (wild-type, pH 7.0, 25°C)
kcat/KM: 0.0009 mM-1 s-1 for D-xylose (mutant K80A, pH 7.0, 25°C); 0.2 mM-1 s-1 for D-xylose (mutant H113A, pH 7.0, 25°C); 20 mM-1 s-1 for 9,10-phenanthrenequinone (mutant H113A, pH 7.0, 25°C); 33 mM-1 s-1 for 9,10-phenanthrenequinone (mutant Y51A, pH 7.0, 25°C); 500 mM-1 s-1 for 9,10-phenanthrenequinone (mutant K80A, pH 7.0, 25°C); 2300 mM-1 s-1 for 9,10-phenanthrenequinone (wild-type, pH 7.0, 25°C)
Variants: H113A (mutation causes a 10000-100000fold decrease in the rate constant for hydride transfer from NADH to 9,10-phenanthrenequinone, whose value in the wild-type enzyme is about 800 per s); L80A (mutation causes a 10000-100000fold decrease in the rate constant for hydride transfer from NADH to 9,10-phenanthrenequinone, whose value in the wild-type enzyme is about 800 per s); Y51A (mutation causes a 10000-100000fold decrease in the rate constant for hydride transfer from NADH to 9,10-phenanthrenequinone, whose value in the wild-type enzyme is about 800 per s)

Zhang, B.; Li, L.; Zhang, J.; Gao, X.; Wang, D.; Hong, J. Improving ethanol and xylitol fermentation at elevated temperature through substitution of xylose reductase in Kluyveromyces marxianus (2013), J. Ind. Microbiol. Biotechnol., 40, 305-316.
Organisms: Kluyveromyces marxianus, Kluyveromyces marxianus YHJ010
Cofactors: Kluyveromyces marxianus strains expressing Pichia stipitis Psxyl1 genes show reversed cofactor specificity, overview [Kluyveromyces marxianus]; NAD+ [Kluyveromyces marxianus]; NADH [Kluyveromyces marxianus]; NADP+ [Kluyveromyces marxianus]; NADPH (preferred cofactor) [Kluyveromyces marxianus]
Variants: the native xylose reductase gene Kmxyl1 of the Kluyveromyces marxianus strain YHJ010 is substituted with xylose reductase or its mutants N272D, K21A/N272D, or K270M from Pichia stipitis, i.e. Scheffersomyces stipitis, resulting in Kluyveromyces marxianus strains YZB013, YZB014, and YZB015. The ability of the resultant recombinant strains to assimilate xylose to produce xylitol and ethanol at elevated temperature is greatly improved, overview. But the strain YZB015 expressing a mutant PsXR K21A/N272D, with which co-enzyme preference is completely reversed from NADPH to NADH, fails to ferment due to the low expression [Kluyveromyces marxianus]
pH optimum: 7 (assay at) [Kluyveromyces marxianus]
Temperature optimum: 37 °C (assay at) [Kluyveromyces marxianus]
Cloning: construction of Kluyveromyces marxianus strains expressing Pichia stipitis Psxyl1 genes leading to reversed cofactor specificity and ethanol and xylitol production [Kluyveromyces marxianus]

Weyda, I.; Luebeck, M.; Ahring, B.K.; Luebeck, P.S. Point mutation of the xylose reductase (XR) gene reduces xylitol accumulation and increases citric acid production in Aspergillus carbonarius (2014), J. Ind. Microbiol. Biotechnol., 41, 733-739.
Organisms: Aspergillus carbonarius, Aspergillus carbonarius ITEM 5010
Variants: K274R (mutation introduced to change the specificity toward NADH. Fermentation with the mutant strain shows a 2.8fold reduction in xylitol accumulation and 4.5fold increase in citric acid production compared to the wild-type strain) [Aspergillus carbonarius]
Application: synthesis (in fermentation for citric acid production and xylitol accumulation by using D-xylose as the sole carbon source, a sttrain carrying mutant K274R shows a 2.8fold reduction in xylitol accumulation and 4.5fold increase in citric acid production compared to the wild-type strain) [Aspergillus carbonarius]

Pratter, S.M.; Eixelsberger, T.; Nidetzky, B. Systematic strain construction and process development: Xylitol production by Saccharomyces cerevisiae expressing Candida tenuis xylose reductase in wild-type or mutant form (2015), Biores. Technol., 198, 732-738.
Organisms: Yamadazyma tenuis
Cofactors: NADH; NADPH
Variants: K274R/N276D (NADH-specific mutant, Saccharomyces cerevisiae expressing mutant K274R/N276D exhibits intracellular activities of 0.94 U/mg 1.07 U/mg with NADPH and NADH, respectively)
Application: synthesis (expression of wild-type Xyl1 or an NADH-specific mutant in Saccharomyces cerevisiae. The Xyl1 mutant decreases the biocatalysts performance, suggesting use of the NADPH-preferring wild-type enzyme when (semi-)aerobic conditions are applied. In a bioreactor process, the best-performing strain converts 40 g/l xylose with an initial productivity of 1.16 g/l/h and a xylitol yield of 100%)

Vogl, M.; Brecker, L. Substrate binding to Candida tenuis xylose reductase during catalysis (2013), RSC Adv., 3, 25997-26004.
Organisms: Yamadazyma tenuis
Substrates and products: 2,4'-dichloroacetophenone + NADH + H+ -> ? + NAD+ (binding and transformation of unnatural 2,4-dichloroacetophenone is not as for good as natural substrates, although it is reduced with very high catalytic efficiency); D-glucose + NADPH + H+ -> ? + NADP+; D-xylose + NADH + H+ -> xylitol + NAD+; substrates preferentially bind as alpha-anomers of the pyranose forms. The alpha-anomers are transformed faster, predominately leading to saturation transfer difference effects in the formed products, and can be better docked into the active site than the beta-anomer. The reduction is initiated by alpha-xylopyranose ring opening prior to hydride transfer from NADH

Cui, Z.; Mao, Y.; Zhao, Y.; Chen, C.; Tang, Y.; Chen, T.; Ma, H.; Wang, Z. Concomitant cell-free biosynthesis of optically pure D-(-)-acetoin and xylitol via a novel NAD+ regeneration in two-enzyme cascade (2018), J. Chem. Technol. Biotechnol., 93, 3444-3451 .
Organisms: Yamadazyma tenuis
Natural substrates and products: D-xylose + NADH + H+ <=> xylitol + NAD+; D-xylose + NADPH + H+ <=> xylitol + NADP+
Cofactors: most XRs are NADPH-dependent rather than NADH-dependent. CT-XR from Candida tenuis shows a similar preference for both NADH and NADPH; NAD+; NADH; NADP+; NADPH
Inhibitors (-): no substrate inhibition by D-xylose
KM: 0.04 mM for NADH (pH 6.5, 42°C, recombinant His-tagged enzyme); 29.8 mM for D-xylose (pH 6.5, 42°C, recombinant His-tagged enzyme)
kcat: 11.42 s-1 for NADH (pH 6.5, 42°C, recombinant His-tagged enzyme); 11.42 s-1 for D-xylose (pH 6.5, 42°C, recombinant His-tagged enzyme)
kcat/KM: 0.383 mM-1 s-1 for D-xylose (pH 6.5, 42°C, recombinant His-tagged enzyme); 285.5 mM-1 s-1 for NADH (pH 6.5, 42°C, recombinant His-tagged enzyme)
Specific activity: 7.12 µmol/min/mg (purified recombinant His-tagged enzyme, pH 6.5, 42°C)
Function: physiological function (most XRs are NADPH-dependent rather than NADH-dependent. CT-XR from Candida tenuis shows a similar preference for both NADH and NADPH, and has been reported to efficiently produce xylitol in vitro)
Variants: a two-enzyme system composed of meso-2,3-butanediol dehydrogenase (BDH) and xylose reductase is constructed to co-produce acetoin and xylitol with NAD+ regeneration. Four BDHs from four candidate organisms (Bacillus subtilis, Corynebacterium glutamicum, Parageobacillus thermoglucosidans, and Pyrococcus furiosus), as well as xylose reductase from Candida tenuis are purified and analyzed The best BDH is then selected according to titers and chiral purities of acetoin. After optimization of reaction conditions, and the ratios of meso-2,3-butanediol to xylose and BDH to xylose reductase, 28.5 g/l D-(-)-acetoin with an optical purity of 95.2% is produced in 6 h. The yield and productivity of acetoin is 0.97 g/g and 4.75 g/l/h. The titer of co-product xylitol is 40.29 g/l, and the yield and productivity of xylitol reaches 0.98 g/g and 6.72 g/l/h. Method development, evaluation, and optimization for production of optically pure D-(-)-acetoin, overview. Enzyme CT-XR acts most effectively with BDH from Corynebacterium glutamicum (CG-BDH)
Subunits: x * 39000, about, recombinant His-tagged enzyme, SDS-PAGE, x * 36000, about, sequence calculation
pH optimum: 6.5
pH range: 5.5-9 (activity range)
Temperature optimum: 42 °C
Temperature range: 27-57 °C (activity range)
Thermal stability: 37-42 °C (purified recombinant His-tagged enzyme CT-XR, unstable at 42°C, complete inactivation after 6 h, CT-XR is more stable at 37°C maintaining 37.4% of initial activity after 6 h)
Cloning: recombinant expression of His-tagged enzyme in Escherichia coli strain BL21(DE3)
Purification: recombinant His-tagged enzyme from Escherichia coli strain BL21(DE3) by nickel affinity chromatography and ultrafiltration

Guo, J.; Huang, S.; Chen, Y.; Guo, X.; Xiao, D. Heterologous expression of Spathaspora passalidarum xylose reductase and xylitol dehydrogenase genes improved xylose fermentation ability of Aureobasidium pullulans (2018), Microb. Cell Fact., 17, 64 .
Organisms: Spathaspora passalidarum
Natural substrates and products: D-xylose + NADPH + H+ <=> xylitol + NADP+
Cofactors: NADP+; NADPH
Variants: the combinatorial expression of two xylose reductase (XR) genes and two xylitol dehydrogenase (XDH) genes from Spathaspora passalidarum and the heterologous expression of the Piromyces sp. xylose isomerase (XI) gene are induced in Aureobasidium pullulans strain CBS 110374. Overexpression of XYL1.2 (encoding XR) and XYL2.2 (encoding XDH) is the most beneficial for xylose utilization, resulting in a 17.76% increase in consumed xylose compared with the parent strain, whereas the introduction of the Piromyces sp. XI pathway fails to enhance xylose utilization efficiency. Construction of knock-in mutants, method, evaluation of internal redox state, xylose utilization and cell growth of the recombinant strains, pH 5.8, 28°C, comparison the fermentation abilities of the parent strain and the recombinant strains using several carbon sources, overview
Temperature optimum: 28 °C (in vivo assay at, recombinant enzyme)
Cloning: gene XYL1.1, recombinant expression in Aureobasidium pullulans strain CBS 110374; gene XYL1.2, recombinant expression in Aureobasidium pullulans strain CBS 110374

Nidetzky, B.; Brueggler, K.; Kratzer, R.; Mayr, P. Multiple forms of xylose reductase in Candida intermedia comparison of their functional properties using quantitative structure-activity relationships, steady-state kinetic analysis, and pH studies (2003), J. Agric. Food Chem., 51, 7930-7935 .
Organisms: [Candida] intermedia
Substrates and products: 2-deoxy-D-galactose + NADH + H+ -> ? (dual specific xylose reductase (dsXR)); 2-deoxy-D-ribose + NADH + H+ -> ? (dual specific xylose reductase (dsXR)); butanal + NADH + H+ -> ? (dual specific xylose reductase (dsXR)); D-erythrose + NADH + H+ -> ? (dual specific xylose reductase (dsXR)); D-fucose + NADH + H+ -> ? (dual specific xylose reductase (dsXR)); D-galactose + NADH + H+ -> ? (dual specific xylose reductase (dsXR)); D-glucose + NADH + H+ -> ? (dual specific xylose reductase (dsXR)); D-lyxose + NADH + H+ -> ? (dual specific xylose reductase (dsXR)); D-ribose + NADH + H+ -> ? (dual specific xylose reductase (dsXR)); D-xylose + NADH + H+ -> xylitol + NAD+ (reaction is catalyzed by dual specific xylose reductase (dsXR), reaction is not catalyzed by NADPH-dependent monospecific xylose reductase (msXR)); D-xylose + NADPH + H+ -> xylitol + NADP+ (reaction is catalyzed by NADPH-dependent monospecific xylose reductase (msXR), and by dual specific xylose reductase (dsXR)); DL-glyceraldehyde + NADH + H+ -> glycerol + NAD+ (dual specific xylose reductase (dsXR)); L-arabinose + NADH + H+ -> L-arabinitol + NAD+ (dual specific xylose reductase (dsXR)); L-lyxose + NADH + H+ -> ? (dual specific xylose reductase (dsXR)); Candida intermedia produces two isoforms of xylose reductase: one is NADPH-dependent (monospecific xylose reductase, msXR, cf. 1.1.1.431), and another prefers NADH about 4fold over NADPH (dual specific xylose reductase, dsXR); pentanal + NADH + H+ -> ? (dual specific xylose reductase (dsXR)); propionaldehyde + NADH + H+ -> ? (dual specific xylose reductase (dsXR))
Cofactors: NADH (dual specific xylose reductase (dsXR) has an about 4fold higher specificity for NADH than NADPH); NADPH (dual specific xylose reductase (dsXR) has an about 4fold higher specificity for NADH than NADPH. NADPH-dependent monospecific xylose reductase (msXR) shows non activity with NADH)
Inhibitors (-): NAD+ (for dual specific xylose reductase (dsXR) NAD+ behaves as a competitive inhibitor against NADH. Competitive inhibition of is observed both at unsaturating and saturating concentrations of xylose); NADH (for dual specific xylose reductase (dsXR) NADH behaves as a competitive inhibitor against NAD+. Competitive inhibition of is observed both at unsaturating and saturating concentrations of xylitol); NADP+ (for monospecific xylose reductase (msXR) and dual specific xylose reductase (dsXR) NADP+ behaves as a competitive inhibitor against NADPH. Competitive inhibition of is observed both at unsaturating and saturating concentrations of xylose); NADPH (for monospecific xylose reductase (msXR) and dual specific xylose reductase (dsXR) NADPH behaves as a competitive inhibitor against NADP+. Competitive inhibition of is observed both at unsaturating and saturating concentrations of xylitol)
Ki: 0.008 mM for NADH (pH 7.0, 25°C, dual specific xylose reductase (dsXR)); 0.014 mM for NADPH (pH 7.0, 25°C, dual specific xylose reductase (dsXR)); 0.053 mM for NADP+ (pH 7.0, 25°C, dual specific xylose reductase (dsXR)); 0.074 mM for NAD+ (pH 7.0, 25°C, dual specific xylose reductase (dsXR))
KM: 0.007 mM for D-fucose (pH 7.0, 25°C, dual specific xylose reductase, cofactor: NADH); 0.01 mM for D-xylose (pH 7.0, 25°C, dual specific xylose reductase, cofactor: NADH); 0.015 mM for D-galactose (pH 7.0, 25°C, dual specific xylose reductase, cofactor: NADH); 0.02 mM for D-erythrose (pH 7.0, 25°C, dual specific xylose reductase, cofactor: NADH); 0.028 mM for L-arabinose (pH 7.0, 25°C, dual specific xylose reductase, cofactor: NADH); 0.033 mM for D-glucose (pH 7.0, 25°C, dual specific xylose reductase, cofactor: NADH); 0.068 mM for D-ribose (pH 7.0, 25°C, dual specific xylose reductase, cofactor: NADH); 0.126 mM for 2-deoxy-D-galactose (pH 7.0, 25°C, dual specific xylose reductase, cofactor: NADH); 0.144 mM for L-Lyxose (pH 7.0, 25°C, dual specific xylose reductase, cofactor: NADH); 2.43 mM for DL-glyceraldehyde (pH 7.0, 25°C, dual specific xylose reductase, cofactor: NADH); 13.2 mM for propionaldehyde (pH 7.0, 25°C, dual specific xylose reductase, cofactor: NADH); 14.7 mM for pentanal (pH 7.0, 25°C, dual specific xylose reductase, cofactor: NADH); 33 mM for Butanal (pH 7.0, 25°C, dual specific xylose reductase, cofactor: NADH)
kcat: 3.5 s-1 for 2-deoxy-D-galactose (pH 7.0, 25°C, dual specific xylose reductase, cofactor: NADH); 4.6 s-1 for propionaldehyde (pH 7.0, 25°C, dual specific xylose reductase, cofactor: NADH); 4.9 s-1 for D-ribose (pH 7.0, 25°C, dual specific xylose reductase, cofactor: NADH); 5.4 s-1 for Butanal (pH 7.0, 25°C, dual specific xylose reductase, cofactor: NADH); 5.6 s-1 for D-glucose (pH 7.0, 25°C, dual specific xylose reductase, cofactor: NADH); 5.9 s-1 for pentanal (pH 7.0, 25°C, dual specific xylose reductase, cofactor: NADH); 6.6 s-1 for L-Lyxose (pH 7.0, 25°C, dual specific xylose reductase, cofactor: NADH); 9.4 s-1 for D-galactose (pH 7.0, 25°C, dual specific xylose reductase, cofactor: NADH); 10.2 s-1 for D-fucose (pH 7.0, 25°C, dual specific xylose reductase, cofactor: NADH); 13.5 s-1 for L-arabinose (pH 7.0, 25°C, dual specific xylose reductase, cofactor: NADH); 14.1 s-1 for DL-glyceraldehyde (pH 7.0, 25°C, dual specific xylose reductase, cofactor: NADH); 16.9 s-1 for D-xylose (pH 7.0, 25°C, dual specific xylose reductase, cofactor: NADH); 27.5 s-1 for D-erythrose (pH 7.0, 25°C, dual specific xylose reductase, cofactor: NADH)
kcat/KM: 0.035 mM-1 s-1 for propionaldehyde (pH 7.0, 25°C, dual specific xylose reductase, cofactor: NADH); 0.16 mM-1 s-1 for Butanal (pH 7.0, 25°C, dual specific xylose reductase, cofactor: NADH); 0.4 mM-1 s-1 for pentanal (pH 7.0, 25°C, dual specific xylose reductase, cofactor: NADH); 5.8 mM-1 s-1 for DL-glyceraldehyde (pH 7.0, 25°C, dual specific xylose reductase, cofactor: NADH); 28 mM-1 s-1 for 2-deoxy-D-galactose (pH 7.0, 25°C, dual specific xylose reductase, cofactor: NADH); 46 mM-1 s-1 for L-Lyxose (pH 7.0, 25°C, dual specific xylose reductase, cofactor: NADH); 72 mM-1 s-1 for D-ribose (pH 7.0, 25°C, dual specific xylose reductase, cofactor: NADH); 170 mM-1 s-1 for D-glucose (pH 7.0, 25°C, dual specific xylose reductase, cofactor: NADH); 482 mM-1 s-1 for L-arabinose (pH 7.0, 25°C, dual specific xylose reductase, cofactor: NADH); 627 mM-1 s-1 for D-galactose (pH 7.0, 25°C, dual specific xylose reductase, cofactor: NADH); 1380 mM-1 s-1 for D-erythrose (pH 7.0, 25°C, dual specific xylose reductase, cofactor: NADH); 1457 mM-1 s-1 for D-fucose (pH 7.0, 25°C, dual specific xylose reductase, cofactor: NADH); 1690 mM-1 s-1 for D-xylose (pH 7.0, 25°C, dual specific xylose reductase, cofactor: NADH)
pH optimum: 7 (assay at)
Temperature optimum: 25 °C (assay at)
Application: synthesis (dual specific xylose reductase (dsXR) has an about 4fold higher specificity for NADH than NADPH. This fact could make this enzyme an interesting candidate to be used in metabolic engineering of the yeast xylose metabolism, likely in Saccharomyces cerevisiae. Increased levels of dsXR activity could contribute to an improvement of ethanol production from D-xylose by reducing the cofactor imbalance of the initial catabolic pathway)

Liang, L.; Zhang, J.; Lin, Z. Altering coenzyme specificity of Pichia stipitis xylose reductase by the semi-rational approach CASTing (2007), Microb. Cell Fact., 6, 0000 .
Organisms: Scheffersomyces stipitis
Natural substrates and products: D-xylose + NADPH + H+ -> xylitol + NADP+ (xylose reductase is one of the key enzymes for xylose fermentation)
Substrates and products: D-xylose + NADH + H+ -> xylitol + NAD+ (wild-type enzyme prefers NADPH over NADH); D-xylose + NADPH + H+ -> xylitol + NADP+ (wild-type enzyme prefers NADPH over NADH)
Cofactors: NADH (wild-type enzyme prefers NADPH over NADH. Mutant enzyme K270S/N272P/S271G/R276F shows a 25fold preference toward NADH over NADPH by a factor of about 13fold, or an improvement of about 42fold, as measured by the ratio of the specificity constant kcat/Km coenzyme); NADPH (wild-type enzyme prefers NADPH over NADH. Mutant enzyme K270S/N272P/S271G/R276F shows a 25fold preference toward NADH over NADPH by a factor of about 13fold, or an improvement of about 42fold, as measured by the ratio of the specificity constant kcat/Km coenzyme)
KM: 0.0062 mM for NADPH (pH 6.0, temperature not specified in the publication, wild-type enzyme, wild-type enzyme); 0.0106 mM for NADH (pH 6.0, temperature not specified in the publication, wild-type enzyme, wild-type enzyme); 0.147 mM for NADH (pH 6.0, temperature not specified in the publication, mutant enzyme K270S/N272P/S271G/R276F); 0.427 mM for NADPH (pH 6.0, temperature not specified in the publication, mutant enzyme K270S/N272P/S271G/R276F); 82 mM for D-xylose (pH 6.0, temperature not specified in the publication, cofactor: NADPH, wild-type enzyme); 90 mM for D-xylose (pH 6.0, temperature not specified in the publication, cofactor: NADH, wild-type enzyme); 168 mM for D-xylose (pH 6.0, temperature not specified in the publication, cofactor: NADPH, mutant enzyme K270S/N272P/S271G/R276F); 291 mM for D-xylose (pH 6.0, temperature not specified in the publication, cofactor: NADH, mutant enzyme K270S/N272P/S271G/R276F)
kcat: 2.6 s-1 for D-xylose (pH 6.0, temperature not specified in the publication, cofactor: NADPH, mutant enzyme K270S/N272P/S271G/R276F); 2.6 s-1 for NADPH (pH 6.0, temperature not specified in the publication, mutant enzyme K270S/N272P/S271G/R276F); 12 s-1 for D-xylose (pH 6.0, temperature not specified in the publication, cofactor: NADH, mutant enzyme K270S/N272P/S271G/R276F); 12 s-1 for NADH (pH 6.0, temperature not specified in the publication, mutant enzyme K270S/N272P/S271G/R276F); 15.4 s-1 for D-xylose (pH 6.0, temperature not specified in the publication, cofactor: NADH, wild-type enzyme); 15.4 s-1 for NADH (pH 6.0, temperature not specified in the publication, wild-type enzyme, wild-type enzyme); 27.5 s-1 for D-xylose (pH 6.0, temperature not specified in the publication, cofactor: NADPH, wild-type enzyme); 27.5 s-1 for NADPH (pH 6.0, temperature not specified in the publication, wild-type enzyme, wild-type enzyme)
kcat/KM: 6.2 mM-1 s-1 for D-xylose (pH 6.0, temperature not specified in the publication, cofactor: NADPH, mutant enzyme K270S/N272P/S271G/R276F); 6.2 mM-1 s-1 for NADPH (pH 6.0, temperature not specified in the publication, mutant enzyme K270S/N272P/S271G/R276F); 81.7 mM-1 s-1 for D-xylose (pH 6.0, temperature not specified in the publication, cofactor: NADH, mutant enzyme K270S/N272P/S271G/R276F); 81.7 mM-1 s-1 for NADH (pH 6.0, temperature not specified in the publication, mutant enzyme K270S/N272P/S271G/R276F); 1460 mM-1 s-1 for D-xylose (pH 6.0, temperature not specified in the publication, cofactor: NADH, wild-type enzyme); 1460 mM-1 s-1 for NADH (pH 6.0, temperature not specified in the publication, wild-type enzyme, wild-type enzyme); 4648 mM-1 s-1 for D-xylose (pH 6.0, temperature not specified in the publication, cofactor: NADPH, wild-type enzyme); 4648 mM-1 s-1 for NADPH (pH 6.0, temperature not specified in the publication, wild-type enzyme, wild-type enzyme)
Variants: K270S/N272P/S271G/R276F (the mutant shows a 25fold preference toward NADH over NADPH by a factor of about 13fold, or an improvement of about 42fold, as measured by the ratio of the specificity constant kcat/Km coenzyme. Compared with the wild-type, the kcat(NADH) is slightly lower, while the kcat(NADPH) decreases by a factor of about 10)
Cloning: expression of His-tagged enzyme in Escherichia coli
Application: synthesis (D-xylose is the second most abundant renewable sugar in nature, and its fermentation to ethanol has great economical potential. Unfortunately, Saccharomyces cerevisiae, which has been optimized for ethanol production, cannot utilize xylose efficiently, while D-xylulose, an isomerization product of D-xylose, can be assimilated. A major strategy for constructing xylose-fermenting Saccharomyces cerevisiae is to introduce genes involved in xylose metabolism from other organisms. Xylose reductase and xylitol dehydrogenase (EC 1.1.1.9) from the xylose-fermenting yeast Pichia stipitis are cloned into Saccharomyces cerevisiae to allow xylose fermentation to ethanol. In this case, xylose is converted into xylulose by the sequential actions of two oxidoreductases. First, Pichia stipitis xylose reductase catalyses the reduction of xylose into xylitol with NAD(P)H as co-substrate. Xylitol is then oxidized by PsXDH (Pichia stipitis xylitol dehydrogenase) which uses NAD+ exclusively as co-substrate to yield xylulose. The different coenzyme specificity of the two enzymes xylose reductase and xylitol dehydrogenase, however, creates an intracellular redox imbalance, which results in low ethanol yields and considerable xylitol by-product formation. A mutant is constructed that shows an altered active site that is more unfavorable for NADPH than NADH in terms of both Km and kcat. There are potentials for application of the mutant (K270S/N272P/S271G/R276F) in constructing a more balanced xylose reductase/xylitol dehydrogenase pathway in recombinant xylose-fermenting Saccharomyces cerevisiae strains)

Enzyme: EC 1.1.1.430: D-xylose reductase (NADH).
Synonyms: CbXR, CT-XR, dsXR, NAD(P)H-dependent D-xylose reductase, NADH-dependent XR, NADPH-preferring xylose reductase, PsXR, XYL1, XYL1.1, XYL1.2, xylose reductase
BRENDA pathways: lipid metabolism
MetaCyc pathways: D-arabinose degradation V; D-xylose degradation II; cytidine-5'-diphosphate-glycerol biosynthesis; erythritol biosynthesis II
KEGG pathways: Pentose and glucuronate interconversions
Lee 2003, Protein: XYL1 (Q6Y0Z3) (KFCC-10875) [Candida parapsilosis, Candida parapsilosis KFCC-10875]
Lee 2003, Names used: XYL1 [Candida parapsilosis]
Petschacher 2008, Names used: xylose reductase
Pival 2009, Protein: XYL1 (O74237)
Zhang 2013, Names used: NADPH-preferring xylose reductase [Kluyveromyces marxianus]; xylose reductase [Kluyveromyces marxianus]
Pratter 2015, Protein: XYL1 (O74237)
Pratter 2015, Names used: XYL1
Cui 2018, Protein: XYL1 (O74237)
Cui 2018, Names used: CT-XR; NAD(P)H-dependent D-xylose reductase (UniProt); NADH-dependent XR; XYL1; xylose reductase
Guo 2018, Protein: A0A0S2PJI4, S4WCW2
Guo 2018, Names used: XYL1.1; XYL1.2; xylose reductase
Nidetzky 2003, Names used: dsXR (Candida intermedia produces two isoforms of xylose reductase: one is NADPH-dependent (monospecific xylose reductase, msXR, cf. 1.1.1.431), and another prefers NADH about 4fold over NADPH (dual specific xylose reductase, dsXR))
Liang 2007, Names used: PsXR